Organism: Arabidopsis thaliana (Mouse-ear cress)

Member: E3 ubiquitin-protein ligase XBAT33, gene XBAT33 (At5g07270), UniProt Q4FE45, EC 2.3.2.27
  S-ubiquitinyl-[E2 ubiquitin-conjugating enzyme]-L-cysteine + [acceptor protein]-L-lysine = [E2 ubiquitin-conjugating enzyme]-L-cysteine + N(6)-ubiquitinyl-[acceptor protein]-L-lysine.
Member: Putative E3 ubiquitin-protein ligase XBAT34, gene XBAT34 (At4g14365), UniProt Q9FPH0, EC 2.3.2.27
  S-ubiquitinyl-[E2 ubiquitin-conjugating enzyme]-L-cysteine + [acceptor protein]-L-lysine = [E2 ubiquitin-conjugating enzyme]-L-cysteine + N(6)-ubiquitinyl-[acceptor protein]-L-lysine.
  Function: No E3 ubiquitin-protein ligase activity observed when associated with the E2 enzyme UBC8 in vitro.
Member: Putative E3 ubiquitin-protein ligase XBAT35, gene XBAT35 (At3g23280), UniProt Q4FE47, EC 2.3.2.27
  S-ubiquitinyl-[E2 ubiquitin-conjugating enzyme]-L-cysteine + [acceptor protein]-L-lysine = [E2 ubiquitin-conjugating enzyme]-L-cysteine + N(6)-ubiquitinyl-[acceptor protein]-L-lysine.
Member: Probable E3 ubiquitin-protein ligase XERICO, gene XERICO (At2g04240), UniProt Q9SI09, EC 2.3.2.27
  S-ubiquitinyl-[E2 ubiquitin-conjugating enzyme]-L-cysteine + [acceptor protein]-L-lysine = [E2 ubiquitin-conjugating enzyme]-L-cysteine + N(6)-ubiquitinyl-[acceptor protein]-L-lysine.
  Location: Membrane; Single-pass membrane protein

Pathway: protein ubiquitination (protein modification) in Arabidopsis thaliana (Mouse-ear cress). (part 7 of 7)
